Tricarboxylic acid cycle in Desulfosudis oleivorans (strain DSM 6200 / JCM 39069 / Hxd3) (Desulfococcus oleovorans)

Class: Carbohydrate metabolism

Sub-pathway: succinate from succinyl-CoA (ligase route)
Step 1 of 1: Succinate--CoA ligase [ADP-forming] subunit beta, gene sucC (Dole_0074), UniProt A8ZRW7, EC 6.2.1.5
  succinyl-CoA + ADP + phosphate => succinate + ATP + CoA [RHEA:17661]
  succinyl-CoA + GDP + phosphate => GTP + succinate + CoA [RHEA:22120]
  Cofactors: Mg(2+)
  Function: Succinyl-CoA synthetase functions in the citric acid cycle (TCA), coupling the hydrolysis of succinyl-CoA to the synthesis of either ATP or GTP and thus represents the only step of substrate-level phosphorylation in the TCA. The beta subunit provides nucleotide specificity of the enzyme and binds the substrate succinate, while the binding sites for coenzyme A and phosphate are found in the alpha subunit.
  Evidence for the pathway: by sequence model
